H3C15 (Homo sapiens): relations recorded in PhosphoSitePlus

H3C15 has its phosphorylation controlled by AKT1 [PMID 20860994, 23186163, 24522204, 24719451, 25814448].